The Archaeal 5 TMS (Ar5) Family (TC 9.B.294)

Transporter Classification Database family. Class 9: Incompletely Characterized Transport Systems; subclass 9.B: Putative transport proteins.

The Archaeal 5 TMS (Ar5) Family

The Ar5 family may be distantly related to members of the putative holin family, 1.E.43. One member is annotated as being from a bacterium, but may have been incorrectly annotated. All others brought up by NCBI BLAST are from ASGARD archaeota.